Participation of differentially expressed genes in Calvin-Benson-Bassham cycle pathway
Identification of nuclear genes controlling chlorophyll synthesis in barley by RNA-seq. Nickolay A. Shmakov, et al. BMC Plant Biol. 2016;16(Suppl 3):119-138. PMC5123340, F11

Participation of differentially expressed genes in Calvin-Benson-Bassham cycle pathway. The scheme of pathway is taken from PMN database. Genes with higher level of expression in Bowman line are marked in red
